MNXR184145: 3-vinylbacteriochlorophyllide d 3(1)-hydratase

Reaction: (31R)-8,12-diethylbacteriochlorophyllide d (MNXM1100585) = 3V[E,E]-bacteriochlorophyllide d (MNXM1100684) + H2O (WATER)
Mass and charge balanced.
Compounds:
- (31R)-8,12-diethylbacteriochlorophyllide d (MNXM1100585; seedM:cpd33081), C34H36MgN4O4, charge -1, SMILES CCC1=C(C)C2=CC3=C([C@@H](C)O)C(C)=C4C=C5[C@@H](C)[C@H](CCC(=O)[O-])C6=C7CC(=O)C8=C7N7C(=C8CC)C=C1N2~[Mg]7(N43)N56
- 3V[E,E]-bacteriochlorophyllide d (MNXM1100684; seedM:cpd33769), C34H34MgN4O3, charge -1, SMILES C=CC1=C2C=C3C(C)=C(CC)C4=CC5=C(CC)C6=C7C(=C8[C@@H](CCC(=O)[O-])[C@H](C)C9=CC(=C1C)N2[Mg](N57)(N98)~N34)CC6=O
- H2O (WATER; mnx:WATER), H2O, charge 0, SMILES [H]O[H]
EC numbers: 4.2.1.169 (3-vinylbacteriochlorophyllide d 3(1)-hydratase)

The same reaction in each source database:
- ModelSEED rxn41613: (31R)-8,12-diethylbacteriochlorophyllide d = H2O + 3V[E,E]-bacteriochlorophyllide d
